Drug: Mavatrep (USAN)
KEGG drug D10370

## Properties
- Formula: C25H21F3N2O
- Exact mass: 422.1606
- Mol weight: 422.44

## Efficacy
- Analgesic, Transient receptor potential (TRP) channel agonist

## Targets
- TRPV1

## Classification
- Target-based classification of drugs > Ion channels > Voltage-gated ion channels > Transient receptor potential channels > TRPV1

## Comment
- Treatment of pain

## Cross-references
- CAS: 956274-94-5
- PubChem: 172232463
